MNXR146798: 3-Ketolactose galactohydrolase Galactose metabolism

Reaction: 3-keto-beta-D-galactose (MNXM1103441) + D-glucose (MNXM1364061) = 3'-ketolactose (MNXM1104439) + H2O (WATER)
Mass and charge balanced.
EC numbers: 3.2.1; 3.2.1.23 (beta-galactosidase)

The same reaction in each source database:
- BiGG r0737 (3-Ketolactose galactohydrolase Galactose metabolism): D-Glucose + 3-Keto-beta-D-galactose = H2O H2O + 3-Ketolactose
- MetaCyc KETOLACTOSE-RXN: 3'-dehydrolactose + H2O => 3-dehydro-D-galactopyranose + D-glucopyranose
- ModelSEED rxn42621: H2O + 3-Ketolactose = D-Glucose + 3-Keto-beta-D-galactose
- VMH r0737: Water + 3-Ketolactose => D-glucose + 3-Keto-beta-D-galactose
